Type: protein
Organism: Homo sapiens

Targets:
[this protein] up-regulates CHUK by binding; target in IKK-complex. PMID 15218148
[this protein] up-regulates IKK-complex (complex) by binding. PMID 15218148

Regulator: ERC1
Identifier: Q8IUD2
Protein name: ELKS/Rab6-interacting/CAST family member 1